Arsanilic Acid
Rattus norvegicus, Comparative Toxicogenomics Database, MeSH D001147

Arsanilic Acid results in decreased expression of mRNA:
- Bdnf, Ntrk2, Slc12a5 (PMID 30628712)

Arsanilic Acid results in decreased expression of protein:
- Bdnf, Ntrk2, Slc12a5 (PMID 30628712)

Arsanilic Acid results in increased activity of protein:
- Casp3, Casp9 (PMID 23848144)

Arsanilic Acid results in increased cleavage of protein:
- Casp3 (PMID 30628712)

Arsanilic Acid results in increased expression of mRNA:
- Casp3 (PMID 30628712)

Interactions in context:
- Dexamethasone inhibits the reaction [Arsanilic Acid results in decreased expression of BDNF mRNA] (PMID 30628712)
- Dexamethasone inhibits the reaction [Arsanilic Acid results in decreased expression of BDNF protein] (PMID 30628712)
- Mifepristone inhibits the reaction [Dexamethasone inhibits the reaction [Arsanilic Acid results in decreased expression of BDNF mRNA]] (PMID 30628712)
- Mifepristone inhibits the reaction [Dexamethasone inhibits the reaction [Arsanilic Acid results in decreased expression of BDNF protein]] (PMID 30628712)
- Dexamethasone inhibits the reaction [Arsanilic Acid results in increased cleavage of CASP3 protein] (PMID 30628712)
- Dexamethasone inhibits the reaction [Arsanilic Acid results in increased expression of CASP3 mRNA] (PMID 30628712)
- Mifepristone inhibits the reaction [Dexamethasone inhibits the reaction [Arsanilic Acid results in increased cleavage of CASP3 protein]] (PMID 30628712)
- Mifepristone inhibits the reaction [Dexamethasone inhibits the reaction [Arsanilic Acid results in increased expression of CASP3 mRNA]] (PMID 30628712)
- Dexamethasone inhibits the reaction [Arsanilic Acid results in decreased expression of NTRK2 mRNA] (PMID 30628712)
- Dexamethasone inhibits the reaction [Arsanilic Acid results in decreased expression of NTRK2 protein] (PMID 30628712)
- Mifepristone inhibits the reaction [Dexamethasone inhibits the reaction [Arsanilic Acid results in decreased expression of NTRK2 mRNA]] (PMID 30628712)
- Mifepristone inhibits the reaction [Dexamethasone inhibits the reaction [Arsanilic Acid results in decreased expression of NTRK2 protein]] (PMID 30628712)
- Dexamethasone inhibits the reaction [Arsanilic Acid results in decreased expression of SLC12A5 mRNA] (PMID 30628712)
- Dexamethasone inhibits the reaction [Arsanilic Acid results in decreased expression of SLC12A5 protein] (PMID 30628712)
- Mifepristone inhibits the reaction [Dexamethasone inhibits the reaction [Arsanilic Acid results in decreased expression of SLC12A5 mRNA]] (PMID 30628712)
- Mifepristone inhibits the reaction [Dexamethasone inhibits the reaction [Arsanilic Acid results in decreased expression of SLC12A5 protein]] (PMID 30628712)

Effects on cell and tissue processes:
- 6-hydroxy-2,5,7,8-tetramethylchroman-2-carboxylic acid inhibits the reaction [Arsanilic Acid results in increased apoptotic process], in Kidney, Epithelial Cells, Cell Line (PMID 23848144)
- Arsanilic Acid results in increased apoptotic process, in Kidney, Epithelial Cells, Cell Line (PMID 23848144)
- Arsanilic Acid results in increased apoptotic process, in Brain (PMID 30628712)
- Dexamethasone inhibits the reaction [Arsanilic Acid results in increased apoptotic process], in Brain (PMID 30628712)
- Mifepristone inhibits the reaction [Dexamethasone inhibits the reaction [Arsanilic Acid results in increased apoptotic process]], in Brain (PMID 30628712)
- Arsanilic Acid results in decreased cell population proliferation, in Kidney, Epithelial Cells, Cell Line (PMID 23848144)
- Arsanilic Acid results in increased reactive oxygen species biosynthetic process, in Kidney, Epithelial Cells, Cell Line (PMID 23848144)
- 6-hydroxy-2,5,7,8-tetramethylchroman-2-carboxylic acid inhibits the reaction [Arsanilic Acid affects regulation of mitochondrial membrane potential], in Kidney, Epithelial Cells, Cell Line (PMID 23848144)
- Arsanilic Acid affects regulation of mitochondrial membrane potential, in Kidney, Epithelial Cells, Cell Line (PMID 23848144)
- Arsanilic Acid affects righting reflex, in Body Regions (PMID 30628712)
- Dexamethasone inhibits the reaction [Arsanilic Acid affects righting reflex], in Body Regions (PMID 30628712)
- Arsanilic Acid affects swimming behavior (PMID 30628712)
- Dexamethasone inhibits the reaction [Arsanilic Acid affects swimming behavior] (PMID 30628712)
